Cofactor and Prosthetic Group Biosynthesis in an organism that the file does not name
Subsystem of Published model iMA945, a genome-scale metabolic model of an organism that the file does not name. It holds 150 reactions.
The model file names no subsystems; reactions are grouped by the subsystem or pathway that their identifiers have in BiGG, VMH, KEGG or MetaCyc, so a group may be only a fragment of its pathway.

1. acyl-carrier protein synthase, EC 2.7.8.7
   apoACP + coa => ACP + h + pap  (cytoplasm)

2. 4-amino-4-deoxychorismate synthase, EC 2.6.1.85
   chor + gln-L => 4adcho + glu-L  (cytoplasm)

3. 4-aminobenzoate synthase, EC 4.1.3.38
   4adcho => 4abz + h + pyr  (cytoplasm)

4. dihydropteroate synthase, EC 2.5.1.15
   4abz + 6hmhptpp => dhpt + ppi  (cytoplasm)

5. dihydrofolate synthase, EC 6.3.2.12, 6.3.2.17
   atp + dhpt + glu-L => adp + dhf + h + pi  (cytoplasm)

6. dihydrofolate reductase, EC 1.5.1.3
   dhf + h + nadph <=> nadp + thf  (cytoplasm)

7. 1-deoxy-D-xylulose 5-phosphate synthase, EC 2.2.1.7
   g3p + h + pyr => co2 + dxyl5p  (cytoplasm)

8. 1-deoxy-D-xylulose reductoisomerase, EC 1.1.1.267
   dxyl5p + h + nadph => 2me4p + nadp  (cytoplasm)

9. 2-C-methyl-D-erythritol 4-phosphate cytidylyltransferase, EC 2.7.7.60
   2me4p + ctp + h => 4c2me + ppi  (cytoplasm)

10. 4-(cytidine 5'-diphospho)-2-C-methyl-D-erythritol kinase, EC 2.7.1.148
   4c2me + atp => 2p4c2me + adp + h  (cytoplasm)

11. 2-C-methyl-D-erythritol 2,4-cyclodiphosphate synthase, EC 4.6.1.12
   2p4c2me => 2mecdp + cmp  (cytoplasm)

12. 2C-methyl-D-erythritol 2,4 cyclodiphosphate dehydratase
   2mecdp + nadh => h2mb4p + h2o + nad  (cytoplasm)

13. 1-hydroxy-2-methyl-2-(E)-butenyl 4-diphosphate reductase (dmpp), EC 1.17.1.2
   h2mb4p + h + nadh => dmpp + h2o + nad  (cytoplasm)

14. dimethylallyltranstransferase, EC 2.5.1.1
   dmpp + ipdp => grdp + ppi  (cytoplasm)

15. geranyltranstransferase, EC 2.5.1.10
   grdp + ipdp => frdp + ppi  (cytoplasm)

16. Heme O synthase, EC 2.5.1.-
   frdp + h2o + pheme => hemeO + ppi  (cytoplasm)

17. Octaprenyl pyrophosphate synthase, EC 2.5.1.90
   frdp + 5 ipdp => octdp + 5 ppi  (cytoplasm)

18. 1,4-dihydroxy-2-naphthoate octaprenyltransferase, EC 2.5.1.74
   dhna + h + octdp => 2dmmql8 + co2 + ppi  (cytoplasm)

19. S-adenosylmethione:2-demthylmenaquinole methyltransferase (menaquinone 8), EC 2.1.1.163
   2dmmql8 + amet => ahcys + h + mql8  (cytoplasm)

20. Hydroxybenzoate octaprenyltransferase, EC 2.5.1.39
   4hbz + octdp => 3ophb + ppi  (cytoplasm)

21. Octaprenyl-hydroxybenzoate decarboxylase, EC 4.1.1.98
   3ophb + h => 2oph + co2  (cytoplasm)

22. 2-Octaprenylphenol hydroxylase
   2oph + 0.5 o2 => 2ohph  (cytoplasm)

23. 2-octaprenyl-6-hydroxyphenol methylase, EC 2.1.1.222
   2ohph + amet => 2omph + ahcys + h  (cytoplasm)

24. 2-octaprenyl-6-methoxyphenol hydroxylase (anaerobic)
   2omph + 2 atp + 3 h2o + nad => 2ombzl + 2 adp + 3 h + nadh + 2 pi  (cytoplasm)

25. 2-Octaprenyl-6-methoxy-benzoquinol methylase, EC 2.1.1.201
   2ombzl + amet => 2ommbl + ahcys + h  (cytoplasm)

26. 2-Octaprenyl-3-methyl-6-methoxy-1,4-benzoquinol hydroxylase (anaerobic)
   2ommbl + 2 atp + 3 h2o + nad => 2omhmbl + 2 adp + 3 h + nadh + 2 pi  (cytoplasm)

27. 3-Dimethylubiquinonol 3-methyltransferase, EC 2.1.1.64
   2omhmbl + amet => ahcys + h + q8h2  (cytoplasm)

28. 2-Octaprenylphenol hydroxylase (anaerobic)
   2oph + 2 atp + 3 h2o + nad => 2ohph + 2 adp + 3 h + nadh + 2 pi  (cytoplasm)

29. Undecaprenyl diphosphate synthase, EC 2.5.1, 2.5.1.31, 2.5.1.
   frdp + 8 ipdp => 8 ppi + udcpdp  (cytoplasm)

30. isopentenyl-diphosphate D-isomerase, EC 5.3.3.2
   ipdp <=> dmpp  (cytoplasm)

31. 1-hydroxy-2-methyl-2-(E)-butenyl 4-diphosphate reductase (ipdp), EC 1.17.1.2
   h2mb4p + h + nadh => h2o + ipdp + nad  (cytoplasm)

32. Pyridoxine 5'-phosphate synthase
   dxyl5p + nad + phthr => co2 + 2 h2o + h + nadh + pdx5p + pi  (cytoplasm)

33. pyridoxine 5'-phosphate oxidase (anaerboic
   nad + pdx5p => h + nadh + pydx5p  (cytoplasm)

34. D-alanine transaminase
   ala-D + pydx5p => pyam5p + pyr  (cytoplasm)

35. hypothetical enyme, EC 3.1.3.74
   h2o + pyam5p => pi + pydam  (cytoplasm)

36. pyridoxamine kinase, EC 2.7.1.35
   atp + pydam => adp + h + pyam5p  (cytoplasm)

37. pyridoxamine 5'-phosphate oxidase, EC 1.4.3.5
   h2o + o2 + pyam5p => h2o2 + nh4 + pydx5p  (cytoplasm)

38. alanine transaminase
   ala-L + pydx5p => pyam5p + pyr  (cytoplasm)

39. Pyridoxal 5-phosphate phosphatase, EC 3.1.3.74
   h2o + pydx5p => pi + pydx  (cytoplasm)

40. pyridoxal kinase, EC 2.7.1.35
   atp + pydx => adp + h + pydx5p  (cytoplasm)

41. pyridoxine 5'-phosphate oxidase, EC 1.4.3.5
   o2 + pdx5p => h2o2 + pydx5p  (cytoplasm)

42. Pyridoxine 5-phosphate phosphatase, EC 3.1.3.74
   h2o + pdx5p => pi + pydxn  (cytoplasm)

43. pyridoxine kinase, EC 2.7.1.35
   atp + pydxn => adp + h + pdx5p  (cytoplasm)

44. thiazole phosphate synthesis
   atp + cys-L + dxyl5p + tyr-L => 4hba + 4mpetz + ala-L + amp + co2 + h2o + h + ppi  (cytoplasm)

45. thiamine-phosphate diphosphorylase, EC 2.5.1.3
   2mahmp + 4mpetz + h => ppi + thmmp  (cytoplasm)

46. thiamine-phosphate kinase, EC 2.7.4.16
   atp + thmmp => adp + thmpp  (cytoplasm)

47. 2-oxoglutarate decarboxylase, EC 4.1.1.71
   akg + h + thmpp => co2 + ssaltpp  (cytoplasm)

48. 2-succinyl-6-hydroxy-2,4-cyclohexadiene 1-carboxylate synthase
   ichor + ssaltpp => 2shchc + pyr + thmpp  (cytoplasm)

49. O-succinylbenzoate-CoA synthase, EC 4.2.1.113
   2shchc => h2o + sucbz  (cytoplasm)

50. o-succinylbenzoate-CoA ligase, EC 6.2.1.26
   atp + coa + sucbz => amp + ppi + sbzcoa  (cytoplasm)

51. naphthoate synthase, EC 4.1.3.36
   sbzcoa => coa + dhna  (cytoplasm)

52. thiamin pyrophosphatase, EC 3.6.1, 3.6.1.-, 3.6.1.15
   h2o + thmpp => h + pi + thmmp  (cytoplasm)

53. 8-amino-7-oxononanoate synthase, EC 2.3.1.47
   ala-L + h + pmcoa <=> 8aonn + co2 + coa  (cytoplasm)

54. adenosylmethionine-8-amino-7-oxononanoate transaminase, EC 2.6.1.62
   8aonn + amet <=> amob + dann  (cytoplasm)

55. dethiobiotin synthase, EC 6.3.3.3
   atp + co2 + dann => adp + dtbt + 3 h + pi  (cytoplasm)

56. Biotin synthase, EC 2.8.1.6
   amet + dtbt + s => btn + dad-5 + h + met-L  (cytoplasm)

57. 5'-deoxyadenosine nuclosidase
   dad-5 + h2o => 5drib + ade  (cytoplasm)

58. gamma-glutamylcysteine synthetase, EC 6.3.2.2
   atp + cys-L + glu-L => adp + glucys + h + pi  (cytoplasm)

59. glutathione synthetase, EC 6.3.2.3
   atp + glucys + gly => adp + gthrd + h + pi  (cytoplasm)

60. formaldehyde glutathione ligase (spontaneous), EC 4.4.1.22
   fald + gthrd <=> hmgth  (cytoplasm)

61. Glutamyl-tRNA synthetase, EC 6.1.1, 6.1.1.17, 6.1.1.24
   atp + glu-L + trnaglu => amp + glutrna + ppi  (cytoplasm)

62. glutamyl-tRNA reductase, EC 1.2.1.70
   glutrna + h + nadph => glu1sa + nadp + trnaglu  (cytoplasm)

63. glutamate-1-semialdehyde aminotransferase, EC 5.4.3.8
   glu1sa <=> 5aop  (cytoplasm)

64. porphobilinogen synthase, EC 4.2.1.24
   2 5aop => 2 h2o + h + ppbng  (cytoplasm)

65. hydroxymethylbilane synthase, EC 2.5.1.61, 4.3.1.8
   h2o + 4 ppbng => hmbil + 4 nh4  (cytoplasm)

66. uroporphyrinogen-III synthase, EC 4.2.1.75
   hmbil => h2o + uppg3  (cytoplasm)

67. uroporphyrinogen methyltransferase, EC 2.1.1.107
   2 amet + uppg3 => 2 ahcys + dscl + h  (cytoplasm)

68. sirohydrochlorin dehydrogenase (NAD), EC 1.3.1.76
   dscl + nad => h + nadh + scl  (cytoplasm)

69. sirohydrochlorin ferrochetalase, EC 4.99.1.4
   fe2 + scl => 3 h + sheme  (cytoplasm)

70. uroporphyrinogen decarboxylase (uroporphyrinogen III), EC 4.1.1.37
   4 h + uppg3 => 4 co2 + cpppg3  (cytoplasm)

71. coproporphyrinogen oxidase (O2 required), EC 1.3.3.3
   cpppg3 + 2 h + o2 => 2 co2 + 2 h2o + pppg9  (cytoplasm)

72. protoporphyrinogen oxidase (aerobic), EC 1.3.3.4
   1.5 o2 + pppg9 => 3 h2o + ppp9  (cytoplasm)

73. Ferrochelatase, EC 4.99.1.1
   fe2 + ppp9 => 2 h + pheme  (cytoplasm)

74. protoporphyrinogen oxidase (anaerobic), EC 1.3.3.4
   3 fum + pppg9 => ppp9 + 3 succ  (cytoplasm)

75. Oxygen Independent coproporphyrinogen-III oxidase, EC 1.3.98.3, 1.3.99.22
   2 amet + cpppg3 => 2 co2 + 2 dad-5 + 2 met-L + pppg9  (cytoplasm)

76. O-Phospho-4-hydroxy-L-threonine:2-oxoglutarate aminotransferase, EC 2.6.1.52
   glu-L + ohpb <=> akg + phthr  (cytoplasm)

77. 4-Hydroxy-L-threonine synthase, EC 4.2.3, 4.2.3.1
   h2o + phthr => 4hthr + pi  (cytoplasm)

78. 4-amino-2-methyl-5-phosphomethylpyrimidine synthetase
   air + h2o + nad => 4ampm + 2 for + 3 h + nadh  (cytoplasm)

79. phosphomethylpyrimidine kinase, EC 2.7.4.7
   4ampm + atp => 2mahmp + adp  (cytoplasm)

80. 2-Methyl-4-amino-5-hydroxymethylpyrimidine diphosphatase
   2mahmp + h2o => 4ampm + h + pi  (cytoplasm)

81. aspartate 1-decarboxylase, EC 4.1.1.11, 4.1.1.15
   asp-L + h => ala-B + co2  (cytoplasm)

82. pantothenate synthase, EC 6.3.2.1
   ala-B + atp + pant-R => amp + h + pnto-R + ppi  (cytoplasm)

83. pantothenate kinase, EC 2.7.1.33
   atp + pnto-R => 4ppan + adp + h  (cytoplasm)

84. phosphopantothenate-cysteine ligase, EC 6.3.2.5
   4ppan + ctp + cys-L => 4ppcys + cmp + h + ppi  (cytoplasm)

85. phosphopantothenoylcysteine decarboxylase, EC 4.1.1.36
   4ppcys + h => co2 + pan4p  (cytoplasm)

86. pantetheine-phosphate adenylyltransferase, EC 2.7.7.3
   atp + h + pan4p => dpcoa + ppi  (cytoplasm)

87. dephospho-CoA kinase, EC 2.7.1.24
   atp + dpcoa => adp + coa + h  (cytoplasm)

88. triphosphoribosyl-dephospho-CoA synthase, EC 2.4.2.52
   atp + dpcoa => 2tpr3dpcoa + ade  (cytoplasm)

89. L-aspartate oxidase
   asp-L + q8 => h + iasp + q8h2  (cytoplasm)

90. quinolinate synthase, EC 2.5.1.72
   dhap + iasp => 2 h2o + pi + quln  (cytoplasm)

91. nicotinate-nucleotide diphosphorylase (carboxylating), EC 2.4.2.19
   2 h + prpp + quln => co2 + nicrnt + ppi  (cytoplasm)

92. Nicotinate-nucleotide dimethylbenzimidazole phosphoribosyltransferase, EC 2.4.2.21
   dmbzid + nicrnt => 5prdmbz + h + nac  (cytoplasm)

93. alpha-ribazole 5-phosphate phosphatase, EC 3.1.3.73
   5prdmbz + h2o => pi + rdmbzi  (cytoplasm)

94. Adenosylcobalamin 5'-phosphate synthase, EC 2.7.8.26
   agdpcbi + rdmbzi => adocbl + gmp + h  (cytoplasm)

95. cob(I)alamin adenosyltransferase, EC 2.5.1.17
   atp + cbl1 + h <=> adocbl + pppi  (cytoplasm)

96. Cobinamide adenyltransferase, EC 2.5.1.17
   atp + cbi + h <=> adocbi + pppi  (cytoplasm)

97. Adenosyl cobinamide kinase, EC 2.7.1.156
   adocbi + atp => adocbip + adp + h  (cytoplasm)

98. Adenosyl cobinamide phosphate guanyltransferase, EC 2.7.7.62
   adocbip + gtp + h => agdpcbi + ppi  (cytoplasm)

99. nicotinic acid mononucleotide pyrophosphorylase, EC 6.3.4.21
   atp + h2o + nac + prpp => adp + nicrnt + pi + ppi  (cytoplasm)

100. L-aspartate oxidase
   asp-L + mqn8 => h + iasp + mql8  (cytoplasm)

101. L-aspartate oxidase, EC 1.5.99
   asp-L + fum => h + iasp + succ  (cytoplasm)

102. L-aspartate oxidase, EC 1.4.3.16
   asp-L + o2 => h2o2 + h + iasp  (cytoplasm)

103. Biotin sulfoxide reductase
   btnso + h + nadh => btn + h2o + nad  (cytoplasm)

104. Biotin sulfoxide reductase, EC 1.-.-.-
   btnso + h + nadph => btn + h2o + nadp  (cytoplasm)

105. Chorismate pyruvate lyase, EC 4.1.3.40
   chor => 4hbz + pyr  (cytoplasm)

106. 3,4-Dihydroxy-2-butanone-4-phosphate synthase, EC 4.1.99.12
   ru5p-D => db4p + for + h  (cytoplasm)

107. riboflavin synthase, EC 2.5.1.78, 2.5.1.9
   4r5au + db4p => dmlz + 2 h2o + pi  (cytoplasm)

108. riboflavin synthase, EC 2.5.1.9
   2 dmlz => 4r5au + ribflv  (cytoplasm)

109. flavin reductase, EC 1.5.1.30, 1.5.1.41
   h + nadph + ribflv => nadp + rbflvrd  (cytoplasm)

110. riboflavin kinase, EC 2.7.1.26
   atp + ribflv => adp + fmn + h  (cytoplasm)

111. FMN adenylyltransferase, EC 2.7.7.2
   atp + fmn + h => fad + ppi  (cytoplasm)

112. FMN reductase, EC 1.5.1.-, 1.5.1.38, 1.5.1.39
   fmn + h + nadph => fmnh2 + nadp  (cytoplasm)

113. 2,3-dihydroxybenzoylserine hydrolase
   23dhbzs + h2o => 23dhb + ser-L  (cytoplasm)

114. 2,3-dihydro-2,3-dihydroxybenzoate dehydrogenase, EC 1.3.1.28
   23ddhb + nad <=> 23dhb + h + nadh  (cytoplasm)

115. 2,3-dihydroxybenzoate adenylate synthase, EC 2.7.7.58
   23dhb + atp + h => 23dhba + ppi  (cytoplasm)

116. enterochelin synthase
   3 23dhba + 3 seramp => 6 amp + enter + 9 h  (cytoplasm)

117. 1-Deoxy-D-xylulose kinase, EC 2.7.1
   atp + dxyl => adp + dxyl5p + h  (cytoplasm)

118. Erythrose 4-phosphate dehydrogenase, EC 1.2.1.72
   e4p + h2o + nad <=> 4per + 2 h + nadh  (cytoplasm)

119. Erythronate 4-phosphate (4per) dehydrogenase, EC 1.1.1.290
   4per + nad <=> h + nadh + ohpb  (cytoplasm)

120. FAD reductase, EC 1.5.1.30, 1.5.1.45
   fad + h + nadph => fadh2 + nadp  (cytoplasm)

121. GDP diphosphokinase, EC 2.7.6.5
   atp + gdp => amp + h + ppgpp  (cytoplasm)

122. guanosine-3',5'-bis(diphosphate) 3'-diphosphatase, EC 3.1.7.2
   h2o + ppgpp => gdp + ppi  (cytoplasm)

123. glutathione hydralase (periplasmic), EC 3.4.19, 3.4.19.13
   gthrd + h2o => cgly + glu-L  (periplasm)

124. GTP cyclohydrolase I, EC 3.5.4.16
   gtp + h2o => ahdt + for + h  (cytoplasm)

125. Dihydroneopterin triphosphate pyrophosphatase, EC 3.6.1.67
   ahdt + h2o => dhpmp + h + ppi  (cytoplasm)

126. Dihydroneopterin monophosphate dephosphorylase, EC 3.6.1, 3.6.1.-
   dhpmp + h2o => dhnpt + pi  (cytoplasm)

127. GTP cyclohydrolase II (25drapp), EC 3.5.4.25
   gtp + 3 h2o => 25drapp + for + 2 h + ppi  (cytoplasm)

128. diaminohydroxyphosphoribosylaminopryrimidine deaminase (25drapp), EC 3.5.4.26
   25drapp + h2o + h => 5apru + nh4  (cytoplasm)

129. 5-amino-6-(5-phosphoribosylamino)uracil reductase, EC 1.1.1.193
   5apru + h + nadph => 5aprbu + nadp  (cytoplasm)

130. pyrimidine phosphatase, EC 3.1.3.-, 3.1.3.104
   5aprbu + h2o => 4r5au + pi  (cytoplasm)

131. GTP diphosphokinase, EC 2.7.6.5
   atp + gtp => amp + gdptp + h  (cytoplasm)

132. guanosine-5'-triphosphate,3'-diphosphate diphosphatase, EC 3.6.1.11, 3.6.1.40
   gdptp + h2o => h + pi + ppgpp  (cytoplasm)

133. hydroxyethylthiazole kinase, EC 2.7.1.50
   4mhetz + atp => 4mpetz + adp + h  (cytoplasm)

134. hydroxymethylpyrimidine kinase (ATP), EC 2.7.1.49
   4ahmmp + atp => 4ampm + adp + h  (cytoplasm)

135. 6-hydroxymethyl-dihydropterin pyrophosphokinase, EC 2.7.6.3
   6hmhpt + atp => 6hmhptpp + amp + h  (cytoplasm)

136. isochorismate synthase, EC 5.4.4.2
   chor <=> ichor  (cytoplasm)

137. isochorismatase, EC 3.3.2.1
   h2o + ichor => 23ddhb + pyr  (cytoplasm)

138. 3-methyl-2-oxobutanoate hydroxymethyltransferase, EC 2.1.2.11
   3mob + h2o + mlthf => 2dhp + thf  (cytoplasm)

139. 2-dehydropantoate 2-reductase, EC 1.1.1.169
   2dhp + h + nadph => nadp + pant-R  (cytoplasm)

140. NAD diphosphatase, EC 3.6.1.22, 3.6.1.9
   h2o + nad => amp + 2 h + nmn  (cytoplasm)

141. nicotinamide-nucleotide adenylyltransferase, EC 2.7.7.1, 2.7.7.18
   atp + h + nmn => nad + ppi  (cytoplasm)

142. nicotinamide-nucleotide amidase, EC 3.5.1.42
   h2o + nmn => nh4 + nicrnt  (cytoplasm)

143. NMN nucleosidase, EC 3.2.2.14
   h2o + nmn => h + ncam + r5p  (cytoplasm)

144. nicotinamidase, EC 3.5.1.19
   h2o + ncam => nac + nh4  (cytoplasm)

145. NAD kinase, EC 2.7.1.23
   atp + nad => adp + h + nadp  (cytoplasm)

146. NAD nucleosidase, EC 3.2.2.5, 3.2.2.6, 3.5.1.-
   h2o + nad => adprib + h + ncam  (cytoplasm)

147. NADP phosphatase, EC 3.1.3.-, 3.1.3.1, 3.1.3.2
   h2o + nadp => nad + pi  (cytoplasm)

148. NAD synthase (nh3), EC 6.3.1.5, 6.3.5.1
   atp + dnad + nh4 => amp + h + nad + ppi  (cytoplasm)

149. S-Formylglutathione hydralase, EC 3.1.2.12
   Sfglutth + h2o => for + gthrd + h  (cytoplasm)

150. thiamine kinase, EC 2.7.1.89
   atp + thm => adp + h + thmmp  (cytoplasm)